# glutamate:GABA antiporter
KEGG ortholog K20265
Symbol: gadC

Pathways:
- Quorum sensing (map02024)

Functional classification:
- KEGG Orthology (KO) > Brite Hierarchies > Protein families: signaling and cellular processes > Transporters
- Transporters > Other transporters > Electrochemical potential-driven transporters

Genes in model organisms:
- Escherichia coli K-12 MG1655: gadC
- Pseudomonas aeruginosa PAO1: PA4804

Cross-references:
- COG: COG0531
- GO: 0015171
- TC: 2.A.3.7.1 2.A.3.7.3

References:
- Sanders JW et al. A chloride-inducible acid resistance mechanism in Lactococcus lactis and its regulation. Mol Microbiol 27:299-310 (1998) PMID:9484886
